# 39S ribosomal subunit, mitochondrial

Organism: Homo sapiens

## Subunits
Serine beta-lactamase-like protein LACTB, mitochondrial (LACTB, UniProt P83111), EC 3.4.-.-
39S ribosomal protein L1, mitochondrial (MRPL1, UniProt Q9BYD6)
39S ribosomal protein L10, mitochondrial (MRPL10, UniProt Q7Z7H8)
39S ribosomal protein L11, mitochondrial (MRPL11, UniProt Q9Y3B7)
39S ribosomal protein L12, mitochondrial (MRPL12, UniProt P52815)
39S ribosomal protein L13, mitochondrial (MRPL13, UniProt Q9BYD1)
39S ribosomal protein L14, mitochondrial (MRPL14, UniProt Q6P1L8). Forms part of 2 intersubunit bridges in the assembled ribosome. Upon binding to MALSU1 intersubunit bridge formation is blocked, preventing ribosome formation and repressing translation (Probable).
39S ribosomal protein L15, mitochondrial (MRPL15, UniProt Q9P015)
39S ribosomal protein L16, mitochondrial (MRPL16, UniProt Q9NX20). Component of the large subunit of mitochondrial ribosome.
39S ribosomal protein L17, mitochondrial (MRPL17, UniProt Q9NRX2)
39S ribosomal protein L18, mitochondrial (MRPL18, UniProt Q9H0U6). Together with thiosulfate sulfurtransferase (TST), acts as a mitochondrial import factor for the cytosolic 5S rRNA. The precursor form shows RNA chaperone activity; is able to fold the 5S rRNA into an import-competent conformation that is recognized by rhodanese (TST). Both the cytoplasmic and mitochondrial forms are able to bind to the helix IV-loop D in the gamma domain of the 5S rRNA.
39S ribosomal protein L19, mitochondrial (MRPL19, UniProt P49406)
39S ribosomal protein L2, mitochondrial (MRPL2, UniProt Q5T653)
39S ribosomal protein L20, mitochondrial (MRPL20, UniProt Q9BYC9)
39S ribosomal protein L21, mitochondrial (MRPL21, UniProt Q7Z2W9)
39S ribosomal protein L22, mitochondrial (MRPL22, UniProt Q9NWU5)
39S ribosomal protein L23, mitochondrial (MRPL23, UniProt Q16540)
39S ribosomal protein L24, mitochondrial (MRPL24, UniProt Q96A35)
39S ribosomal protein L27, mitochondrial (MRPL27, UniProt Q9P0M9)
39S ribosomal protein L28, mitochondrial (MRPL28, UniProt Q13084)
39S ribosomal protein L3, mitochondrial (MRPL3, UniProt P09001)
39S ribosomal protein L30, mitochondrial (MRPL30, UniProt Q8TCC3)
39S ribosomal protein L32, mitochondrial (MRPL32, UniProt Q9BYC8)
39S ribosomal protein L33, mitochondrial (MRPL33, UniProt O75394)
39S ribosomal protein L34, mitochondrial (MRPL34, UniProt Q9BQ48)
39S ribosomal protein L35, mitochondrial (MRPL35, UniProt Q9NZE8)
39S ribosomal protein L36, mitochondrial (MRPL36, UniProt Q9P0J6). Component of the large subunit of the mitochondrial ribosome.
39S ribosomal protein L37, mitochondrial (MRPL37, UniProt Q9BZE1)
39S ribosomal protein L38, mitochondrial (MRPL38, UniProt Q96DV4)
39S ribosomal protein L39, mitochondrial (MRPL39, UniProt Q9NYK5)
39S ribosomal protein L4, mitochondrial (MRPL4, UniProt Q9BYD3)
39S ribosomal protein L40, mitochondrial (MRPL40, UniProt Q9NQ50)
39S ribosomal protein L41, mitochondrial (MRPL41, UniProt Q8IXM3). Component of the mitochondrial ribosome large subunit. Also involved in apoptosis and cell cycle. Enhances p53/TP53 stability, thereby contributing to p53/TP53-induced apoptosis in response to growth-inhibitory condition. Enhances p53/TP53 translocation to the mitochondria. Has the ability to arrest the cell cycle at the G1 phase, possibly by stabilizing the CDKN1A and CDKN1B (p27Kip1) proteins.
39S ribosomal protein L42, mitochondrial (MRPL42, UniProt Q6FID1)
39S ribosomal protein L43, mitochondrial (MRPL43, UniProt Q8N983)
39S ribosomal protein L44, mitochondrial (MRPL44, UniProt Q9H9J2), EC 3.1.26.-. Component of the 39S subunit of mitochondrial ribosome. May have a function in the assembly/stability of nascent mitochondrial polypeptides exiting the ribosome.
39S ribosomal protein L45, mitochondrial (MRPL45, UniProt Q9BRJ2)
39S ribosomal protein L46, mitochondrial (MRPL46, UniProt Q9H2W6)
39S ribosomal protein L47, mitochondrial (MRPL47, UniProt Q9HD33)
39S ribosomal protein L48, mitochondrial (MRPL48, UniProt Q96GC5)
39S ribosomal protein L49, mitochondrial (MRPL49, UniProt Q13405)
39S ribosomal protein L50, mitochondrial (MRPL50, UniProt Q8N5N7)
39S ribosomal protein L51, mitochondrial (MRPL51, UniProt Q4U2R6)
39S ribosomal protein L52, mitochondrial (MRPL52, UniProt Q86TS9)
39S ribosomal protein L53, mitochondrial (MRPL53, UniProt Q96EL3)
39S ribosomal protein L54, mitochondrial (MRPL54, UniProt Q6P161)
39S ribosomal protein L55, mitochondrial (MRPL55, UniProt Q7Z7F7)
39S ribosomal protein L9, mitochondrial (MRPL9, UniProt Q9BYD2)